VEGFD (Homo sapiens): relations recorded in Comparative Toxicogenomics Database
Pathway Commons computed the links between genes from records about chemicals. Many just mean that two genes share a chemical or a treatment in the cited papers.

VEGFD has its expression controlled by INS [PMID 28628672]; NOG [PMID 27188386]; NR1I2 [PMID 21127053].
VEGFD is affected by 1-chloro-2,4-dinitrobenzene [PMID 20146380]; 17beta-hydroxy-5alpha-androstan-3-one [PMID 18007998]; 2,3,7,8-tetrachlorodibenzodioxine [PMID 11007951, 22666406, 32109520]; 24,25-Dihydroxyvitamin D [PMID 18379402]; 3-isobutyl-1-methyl-7H-xanthine [PMID 28628672]; Arsenic Trioxide [PMID 29699374]; Licochalcone B [PMID 33647349]; S-(1,2-dichlorovinyl)-L-cysteine [PMID 35811015]; Vanadium [PMID 19000753]; Zinc deficiency [PMID 18593933]; atorvastatin [PMID 16410222]; azoxystrobin [PMID 33512557]; bis(2-ethylhexyl) phthalate [PMID 31163220]; bisphenol A [PMID 18007998]; butanal [PMID 26079696]; carbamazepine [PMID 25979313]; cisplatin [PMID 20705681]; clothianidin [PMID 31626844]; cordycepin [PMID 34070360]; cycloheximide [PMID 11007951]; cyclosporin A [PMID 33631201]; deguelin [PMID 33512557]; dexamethasone [PMID 22733784, 25047013, 28628672]; dioxygen [PMID 24292262]; dorsomorphin [PMID 27188386].
VEGFD is affected by indometacin [PMID 28628672]; lipopolysaccharide [PMID 35811015]; methylmercury chloride [PMID 26272509, 27188386, 28001369]; minocycline [PMID 24292262]; nickel dichloride [PMID 26044615]; nickel sulfate [PMID 20146380]; paclitaxel [PMID 20705681]; permethrin [PMID 37047231]; picoxystrobin [PMID 33512557]; polycyclic arene [PMID 16002475]; quercetin [PMID 21632981]; rifampicin [PMID 21127053]; sodium dodecyl sulfate [PMID 20146380]; tebufenpyrad [PMID 33512557]; thalidomide [PMID 29699374]; thifluzamide [PMID 33512557]; valproic acid [PMID 25979313].